methanogenesis from dimethylsulfide (MetaCyc pathway; reactions matched in BKMS-react)

1. dimethyl sulfide + [Co(I) methanethiol-specific corrinoid protein] + H+ = methanethiol + [methyl-Co(III) methanethiol-specific corrinoid protein]
   enzyme: methylated-thiol-coenzyme M methyltransferase (EC 2.1.1.251)
   note: The enzyme, which is involved in methanogenesis from methylated thiols, such as methane thiol, dimethyl sulfide, and 3-S-methylmercaptopropionate, catalyses two successive steps - the transfer of a methyl group from the substrate to the cobalt cofactor of a methylated-thiol-specific corrinoid protein (MtsB), and the subsequent transfer of the methyl group from the corrinoid protein to coenzyme M. With most other methanogenesis substrates this process is carried out by two different enzymes (for example, |FRAME: RXN-8095 "EC 2.1.1.90, methanol—corrinoid protein Co-methyltransferase"|, and |FRAME: RXN-8096 "EC 2.1.1.246, methylated methanol-specific corrinoid protein:coenzyme M methyltransferase"|). The cobalt is oxidized during methylation from the Co(I) state to the Co(III) state, and is reduced back to the Co(I) form during demethylation.; natural substrates, protein
   ids: MetaCyc RXN-8125
2. [methyl-Co(III) methanethiol-specific corrinoid protein] + coenzyme M = methyl-CoM + [Co(I) methanethiol-specific corrinoid protein] + H+
   enzyme: methylated-thiol-coenzyme M methyltransferase (EC 2.1.1.251)
   note: natural substrates, protein
   ids: MetaCyc RXN-8126
Gene names in square brackets are Swiss-Prot proteins with that EC number.